Caption: Ceramide and sphingosine-1-phospate metabolism and signaling in CNS. Ceramide (Cer) is generated from serine and palmitoyl Coenzyme A (de novo pathway) and through the acylation of sphingosine (Sph) (salvage pathway) at the endoplasmic reticulum. Cer is a substrate for sphingomyelin (SM) and glycosphingolipids synthesis at the Golgi apparatus. Sphingosine 1-phosphate (S1P) is synthesized via phosphorylation of sphingosine (Sph). S1P can be dephosphorylated back to Sph and then reacylated to Cer, or it can be degraded to hexadecenal and ethanolamine-1-phosphate (ethanolamine-1P). Many of the biological effects of S1P are mediated via specific receptors, designated S1PR.
Paper: Ceramide and Sphingosine-1-Phosphate in Neurodegenerative Disorders and Their Potential Involvement in Therapy. Cristina Tringali, et al. Int J Mol Sci. 2022 Jul;23(14):7806. PMC9324343, F1
Pathway figure: Ceramide and Sphingosine-1-Phosphate in Neurodegenerative Disorders and Their Potential Involvement in Therapy
